Relations of Homo sapiens L-glutamine in Recon X, through Pathway Commons
Pathway Commons derived these pairs by rule from the database's reactions. Any PMIDs belong to those reactions, and may not test the pair.

L-glutamine is produced from Apotransferrin [PMID 17466261]; L-glutamate(1-); Prothrombin [PMID 17466261]; ammonium; apo-[acyl-carrier protein] [PMID 17466261].
L-glutamine is used to produce 2-formamido-N(1)-(5-O-phosphonato-D-ribosyl)acetamidine; 2-oxoglutaramate [PMID 1296212, 3003500, 4762917, 4797019, 4822504, 5059882 and 1 more]; 5-phospho-beta-D-ribosylaminium(1-) [PMID 8106516, 8380692, 9108165]; Apotransferrin [PMID 911815, 10049700, 10574970, 11389679, 11557028, 11564694 and 4 more]; CTP(4-); D-glucosamine 6-phosphate [PMID 1460020, 10198162, 11842094]; L-alanine [PMID 1296212, 3003500, 4762917, 4797019, 4822504, 5059882 and 1 more]; L-asparagine [PMID 2564390, 2886907]; L-glutamate(1-) [PMID 1460020, 2564390, 2886907, 8106516, 8380692, 9108165 and 4 more]; L-methionine; N(2)-phenylacetyl-L-glutaminate; Prothrombin [PMID 911815, 10049700, 10574970, 11389679, 11557028, 11564694 and 4 more]; adenosine 5'-monophosphate [PMID 911815, 1874447, 1998498, 2176490, 2564390, 2785919 and 25 more]; ammonium [PMID 10719215, 12579526]; apo-[acyl-carrier protein] [PMID 911815, 10049700, 10574970, 11389679, 11557028, 11564694 and 4 more]; carbamoyl phosphate(2-); coenzyme A(4-); guanosine 5'-monophosphate(2-); thioredoxin dithiol [PMID 1874447, 1998498, 2176490, 2785919, 3170595, 10591208 and 8 more].
L-glutamine reacts with 4-methylthio-2-oxobutanoate; 5'-xanthylate(2-); 5-O-phosphonato-alpha-D-ribofuranosyl diphosphate(5-) [PMID 8106516, 8380692, 9108165]; D-fructose 6-phosphate(2-) [PMID 1460020, 10198162, 11842094]; L-alanine [PMID 911815, 1874447, 1998498, 2176490, 2785919, 3170595 and 23 more]; L-argininium(1+) [PMID 911815, 8602861, 8661012, 10049700, 10395894, 10574970 and 15 more]; L-asparagine [PMID 911815, 1874447, 1998498, 2176490, 2785919, 3170595 and 23 more]; L-aspartate(1-) [PMID 911815, 1874447, 1998498, 2176490, 2564390, 2785919 and 25 more]; L-cysteine [PMID 911815, 1874447, 1998498, 2176490, 2785919, 3170595 and 23 more]; L-glutamate(1-) [PMID 911815, 1874447, 1998498, 2176490, 2785919, 3170595 and 23 more]; L-histidine [PMID 911815, 1874447, 1998498, 2176490, 2785919, 3170595 and 23 more]; L-isoleucine [PMID 911815, 1874447, 1998498, 2176490, 2785919, 3170595 and 23 more]; L-leucine [PMID 911815, 1874447, 1998498, 2176490, 2785919, 3170595 and 23 more]; L-lysinium(1+) [PMID 911815, 1874447, 1998498, 2176490, 2785919, 3170595 and 23 more]; L-methionine [PMID 911815, 1874447, 1998498, 2176490, 2785919, 3170595 and 23 more]; L-phenylalanine [PMID 911815, 1874447, 1998498, 2176490, 2785919, 3170595 and 23 more]; L-proline [PMID 911815, 1874447, 1998498, 2176490, 2785919, 3170595 and 23 more]; L-serine [PMID 911815, 1874447, 1998498, 2176490, 2785919, 3170595 and 23 more]; L-threonine [PMID 911815, 1874447, 1998498, 2176490, 2785919, 3170595 and 23 more]; L-tryptophan [PMID 911815, 1874447, 1998498, 2176490, 2785919, 3170595 and 23 more]; L-tyrosine [PMID 911815, 1874447, 1998498, 2176490, 2785919, 3170595 and 23 more]; L-valine [PMID 911815, 1874447, 1998498, 2176490, 2785919, 3170595 and 23 more]; N(2)-formyl-N(1)-(5-phospho-D-ribosyl)glycinamide(2-); UTP(4-); deamido-NAD(+).
L-glutamine reacts with glycine [PMID 911815, 1874447, 1998498, 2176490, 2785919, 3170595 and 23 more]; hydrogencarbonate; phenylacetyl-CoA(4-); pyruvate [PMID 1296212, 3003500, 4762917, 4797019, 4822504, 5059882 and 1 more].